A biochemical reaction

## Equation
UDP-kanosamine + 2'-Deamino-2'-hydroxyparomamine <=> UDP + Kanamycin X

## Compounds
* UDP (C00015, C9H14N2O12P2)
* UDP-kanosamine (C12211, C15H25N3O16P2)
* 2'-Deamino-2'-hydroxyparomamine (C20353, C12H24N2O8)
* Kanamycin X (C20614, C18H35N3O12)

## Substrate-product pairs
* UDP / UDP-kanosamine (RC00005)
* 2'-Deamino-2'-hydroxyparomamine / Kanamycin X (RC00049)

## Pathways
* Neomycin, kanamycin and gentamicin biosynthesis (map00524)
* Biosynthesis of secondary metabolites (map01110)

This reaction is UDP-alpha-D-kanosamine:2'-deamino-2'-hydroxyparomamine 1-alpha-D-kanosaminyltransferase.
KEGG reaction R10427

## Enzymes
* 2'-deamino-2'-hydroxyneamine 1-alpha-D-kanosaminyltransferase (EC 2.4.1.301)

## Orthologs
* 2'-deamino-2'-hydroxyneamine 1-alpha-D-kanosaminyltransferase (kanE, kanM2, K20573)

## Cross-references
* RHEA: 35794
